Left side:
- ferruginol: CHEBI:78274; formula C20H30O, charge 0; SMILES CC(C)c1cc2c(cc1O)[C@@]1(C)CCCC(C)(C)[C@@H]1CC2
- 3 x reduced [NADPH--hemoprotein reductase]: GENERIC:11964; reactive part FMNH2 (CHEBI:57618)
- 3 x O2 [dioxygen]: CHEBI:15379; formula O2, charge 0; SMILES O=O
Right side:
- pisiferate [(+)-pisiferate]: CHEBI:167487; formula C20H27O3, charge -1; SMILES CC(C)c1cc2c(cc1O)[C@@]1(C(=O)[O-])CCCC(C)(C)[C@@H]1CC2
- 3 x oxidized [NADPH--hemoprotein reductase]: GENERIC:11965; reactive part FMN (CHEBI:58210)
- 4 x H2O [water]: CHEBI:15377; formula H2O, charge 0; SMILES O
- 4 x H(+) [hydron]: CHEBI:15378; formula H, charge 1; SMILES [H+]
Reaction SMILES (left to right): [H][C@@]12CCC3=C(/C=C(O)\C(C(C)C)=C/3)[C@@]1(C)CCCC2(C)C.CC1=C(C)C=C2C(=C1)NC1=C(NC(=O)NC1=O)N2C[C@H](O)[C@H](O)[C@H](O)COP(=O)([O-])[O-].CC1=C(C)C=C2C(=C1)NC1=C(NC(=O)NC1=O)N2C[C@H](O)[C@H](O)[C@H](O)COP(=O)([O-])[O-].CC1=C(C)C=C2C(=C1)NC1=C(NC(=O)NC1=O)N2C[C@H](O)[C@H](O)[C@H](O)COP(=O)([O-])[O-].O=O.O=O.O=O>>[H][C@@]12CCC3=C(C=C(O)C(C(C)C)=C3)[C@@]1(C(=O)[O-])CCCC2(C)C.CC1=C(C)C=C2C(=C1)/N=C1/C(=O)[N-]C(=O)N=C1N2C[C@H](O)[C@H](O)[C@H](O)COP(=O)([O-])[O-].CC1=C(C)C=C2C(=C1)/N=C1/C(=O)[N-]C(=O)N=C1N2C[C@H](O)[C@H](O)[C@H](O)COP(=O)([O-])[O-].CC1=C(C)C=C2C(=C1)/N=C1/C(=O)[N-]C(=O)N=C1N2C[C@H](O)[C@H](O)[C@H](O)COP(=O)([O-])[O-].[H]O[H].[H]O[H].[H]O[H].[H]O[H].[H+].[H+].[H+].[H+]
Status: approved, chemically balanced.

Enzymes curated in Swiss-Prot (4 proteins, 3 organisms):
- Salvia rosmarinus (Rosemary) (Rosmarinus officinalis): CYP76AK7, Carnosic acid synthase (A0A1D8QMD2; physiological direction left-to-right; by similarity); CYP76AK8, Carnosic acid synthase (A0A1D8QMG4; physiological direction left-to-right; experimental; PMID:27703160)
- Salvia fruticosa (Greek sage): CYP76AK6, Carnosic acid synthase (A0A1D8QMD1; physiological direction left-to-right; by similarity)
- Salvia pomifera (Apple sage): CYP76AK6, Carnosic acid synthase (A0A0S1TPC7; physiological direction left-to-right; by similarity)

Literature: PMID:26976595, PMID:27703160

These participants make up RHEA:66804: ferruginol + 3 reduced [NADPH--hemoprotein reductase] + 3 O2 = pisiferate + 3 oxidized [NADPH--hemoprotein reductase] + 4 H2O + 4 H(+)
